Pathway figure: Regulatory effect of traditional Chinese medicines on signaling pathways of process from chronic atrophic gastritis to gastric cancer
Paper: Regulatory effect of traditional Chinese medicines on signaling pathways of process from chronic atrophic gastritis to gastric cancer. Xinnan Liu, et al. Chin Herb Med. 2022 Jan;14(1):5-19. PMC9476726, F10
Text mining of the figure suggests these Homo sapiens genes: MYD88, LBP, CD14, TOLLIP, TRAF6, LTA, TAB2, TAB1

Caption: Interaction of key factors upstream and downstream in TLRs signaling pathway.
